Pathway: L-lysine biosynthesis via DAP pathway
Organism: Burkholderia mallei (strain SAVP1)

Class: Amino-acid biosynthesis

Sub-pathway: (S)-tetrahydrodipicolinate from L-aspartate
Step 4 of 4: 4-hydroxy-tetrahydrodipicolinate reductase, gene dapB (BMASAVP1_A0373), UniProt A1V0H0, EC 1.17.1.8
  (S)-2,3,4,5-tetrahydrodipicolinate + NAD(+) + H2O = (2S,4S)-4-hydroxy-2,3,4,5-tetrahydrodipicolinate + NADH + H(+) [RHEA:35323]
  (S)-2,3,4,5-tetrahydrodipicolinate + NADP(+) + H2O = (2S,4S)-4-hydroxy-2,3,4,5-tetrahydrodipicolinate + NADPH + H(+) [RHEA:35331]
  Location: Cytoplasm
  Function: Catalyzes the conversion of 4-hydroxy-tetrahydrodipicolinate (HTPA) to tetrahydrodipicolinate.
  Evidence for the pathway: by sequence model

Sub-pathway: LL-2,6-diaminopimelate from (S)-tetrahydrodipicolinate (succinylase route)
Step 1 of 3: 2,3,4,5-tetrahydropyridine-2,6-dicarboxylate N-succinyltransferase, gene dapD (BMASAVP1_A2069), UniProt A1V582, EC 2.3.1.117
  (S)-2,3,4,5-tetrahydrodipicolinate + succinyl-CoA + H2O = (S)-2-succinylamino-6-oxoheptanedioate + CoA [RHEA:17325]
  Location: Cytoplasm
  Evidence for the pathway: by sequence model
Step 3 of 3: Succinyl-diaminopimelate desuccinylase, gene dapE (BMASAVP1_A2071), UniProt A1V584, EC 3.5.1.18
  N-succinyl-(2S,6S)-2,6-diaminopimelate + H2O = (2S,6S)-2,6-diaminopimelate + succinate [RHEA:22608]
  Cofactors: Zn(2+), Co(2+)
  Evidence for the pathway: by sequence model

Sub-pathway: DL-2,6-diaminopimelate from LL-2,6-diaminopimelate
Step 1 of 1: Diaminopimelate epimerase, gene dapF (BMASAVP1_A2922), UniProt A1V7L3, EC 5.1.1.7
  (2S,6S)-2,6-diaminopimelate = meso-2,6-diaminopimelate [RHEA:15393]
  Location: Cytoplasm
  Function: Catalyzes the stereoinversion of LL-2,6-diaminopimelate (L,L-DAP) to meso-diaminopimelate (meso-DAP), a precursor of L-lysine and an essential component of the bacterial peptidoglycan.
  Evidence for the pathway: by sequence model
